EC 1.1.1.239: 3alpha(17beta)-hydroxysteroid dehydrogenase (NAD+) (BRENDA) (part 3 of 5)

IC50 (continued):
- 0.009 mM for ikarisoside A (pH 7.4, 25°C, recombinant wild-type enzyme); Oryctolagus cuniculus [Endo 2013]
- 0.0091 mM for zearalenone (pH 7.4, 25°C, recombinant enzyme); Oryctolagus cuniculus [Endo 2013]
- 0.0097 mM for (2E)-3-[4-hydroxy-3-(3-methylbut-2-en-1-yl)phenyl]prop-2-enoate (pH 7.0, 37°C); Homo sapiens [Zang 2015]
- 0.01 mM for hinokitiol (pH 7.4, 25°C, recombinant mutant Y118F enzyme); Oryctolagus cuniculus [Endo 2013]
- 0.01134 mM for methyl [1-(4-chlorobenzoyl)-5-methoxy-1H-indol-3-yl]acetate (100 mM Tris-HCl buffer, 37°C, pH not specified in the publication); Homo sapiens [Liedtke 2013]
- 0.012 mM for 2-[1-(4-chlorobenzoyl)-5-methoxy-1H-indol-3-yl]-N-(methanesulfonyl)acetamide (100 mM Tris-HCl buffer, 37°C, pH not specified in the publication); Homo sapiens [Liedtke 2013]
- 0.012 mM for quercetin (pH 7.4, 25°C, recombinant enzyme); Oryctolagus cuniculus [Endo 2013]
- 0.0124 mM for 2-[1-(4-chlorobenzoyl)-5-methoxy-1H-indol-3-yl]-N-(4-methylbenzene-1-sulfonyl)acetamide (100 mM Tris-HCl buffer, 37°C, pH not specified in the publication); Homo sapiens [Liedtke 2013]
- 0.013 mM for Hexestrol (pH 7.4, 25°C, recombinant enzyme); Mesocricetus auratus [Endo 2015]
- 0.013 mM for hinokitiol (pH 7.4, 25°C, recombinant mutant F310I enzyme); Oryctolagus cuniculus [Endo 2013]
- 0.013 mM for ikarisoside A (pH 7.4, 25°C, recombinant enzyme); Oryctolagus cuniculus [Endo 2013]
- 0.015 mM for kaempferol (pH 7.4, 25°C, recombinant enzyme); Oryctolagus cuniculus [Endo 2013]
- 0.015 mM for noranhydroicaritin (pH 7.4, 25°C, recombinant enzyme); Oryctolagus cuniculus [Endo 2013]
- 0.01571 mM for methyl [5-methoxy-2-methyl-1-(4-methylbenzoyl)-1H-indol-3-yl]acetate (111 mM Tris-HCl buffer, 37°C, pH not specified in the publication); Homo sapiens [Liedtke 2013]
- 0.017 mM for icarisid II (pH 7.4, 25°C, recombinant enzyme); Oryctolagus cuniculus [Endo 2013]
- 0.017 mM for Phenolphthalein (pH 7.4, 25°C, recombinant enzyme); Oryctolagus cuniculus [Endo 2013]
- 0.018 mM for quercetin (pH 7.4, 25°C, recombinant enzyme); Oryctolagus cuniculus [Endo 2013]
- 0.02 mM for ikarisoside A (pH 7.4, 25°C, recombinant mutant F310I enzyme); Oryctolagus cuniculus [Endo 2013]
- 0.02 mM for kaempferol (above, pH 7.4, 25°C, recombinant enzyme); Oryctolagus cuniculus [Endo 2013]
- 0.02 mM for kaempferol (pH 7.4, 25°C, recombinant enzyme); Oryctolagus cuniculus [Endo 2013]
- 0.02 mM for Phenolphthalein (pH 7.4, 25°C, recombinant enzyme); Oryctolagus cuniculus [Endo 2013]
- 0.021 mM for (2E)-3-(3,3-dimethyl-3,4-dihydro-2H-1-benzopyran-6-yl)prop-2-enoate (pH 7.0, 37°C); Homo sapiens [Zang 2015]
- 0.021 mM for ferulic acid (pH 7.0, 37°C); Homo sapiens [Zang 2015]
- 0.021 mM for icarisid II (pH 7.4, 25°C, recombinant enzyme); Oryctolagus cuniculus [Endo 2013]
- 0.02278 mM for methyl 5-methoxy-3-(2-oxobutyl)-1H-indole-1-carboxylate (100 mM Tris-HCl buffer, 37°C, pH not specified in the publication); Homo sapiens [Liedtke 2013]
- 0.026 mM for quercetin (pH 7.4, 25°C, recombinant enzyme); Oryctolagus cuniculus [Endo 2013]
- 0.037 mM for hinokitiol (pH 7.4, 25°C, recombinant enzyme); Oryctolagus cuniculus [Endo 2013]
- 0.04 mM for quercitrin (pH 7.4, 25°C, recombinant enzyme); Oryctolagus cuniculus [Endo 2013]
- 0.042 mM for hinokitiol (pH 7.4, 25°C, recombinant enzyme); Oryctolagus cuniculus [Endo 2013]
- 0.05 mM for Hexestrol (above, pH 7.4, 25°C, recombinant wild-type and mutant enzymes); Oryctolagus cuniculus [Endo 2013]
- 0.05 mM for Hexestrol (pH 7.4, 25°C, recombinant enzyme); Oryctolagus cuniculus [Endo 2013]
- 0.05 mM for icarisid II (above, pH 7.4, 25°C, recombinant enzyme); Oryctolagus cuniculus [Endo 2013]
- 0.05 mM for zearalenone (above, pH 7.4, 25°C, recombinant enzyme); Oryctolagus cuniculus [Endo 2013]
- 0.05 mM for zearalenone (above, pH 7.4, 25°C, recombinant wild-type and mutant enzymesenzyme); Oryctolagus cuniculus [Endo 2013]
- 0.05 mM for zearalenone (pH 7.4, 25°C, recombinant enzyme); Oryctolagus cuniculus [Endo 2013]
- 0.068 mM for (2E)-3-[4-(pyridine-4-carbonyloxy)phenyl]prop-2-enoic acid (pH 7.0, 37°C); Homo sapiens [Zang 2015]
- 0.073 mM for Hexestrol (pH 7.4, 25°C, recombinant enzyme); Oryctolagus cuniculus [Endo 2013]
- 0.08 mM for 3-((4-nitronaphthalen-1-yl)amino)benzoic acid (pH not specified in the publication, temperature not specified in the publication); Homo sapiens [Chen 2012]
- 0.086 mM for m-coumaric acid (pH 7.0, 37°C); Homo sapiens [Zang 2015]
- 0.1 mM for 3-(5-methoxy-2-methyl-1H-indol-3-yl)propanoic acid (above, 100 mM Tris-HCl buffer, 37°C, pH not specified in the publication); Homo sapiens [Liedtke 2013]
- 0.199 mM for p-coumaric acid (pH 7.0, 37°C); Homo sapiens [Zang 2015]
- 0.632 mM for (Z/E)-tert-butyl 3-(4-(3-phenylpropanoyloxy)phenyl)acrylate (pH 7.0, 37°C); Homo sapiens [Zang 2015]
- 607 mM for tert-butyl(2E)-3-[3-(3-methylbut-2-en-1-yl)-4-[(3-phenylpropanoyl)oxy]phenyl]prop-2-enoate (pH 7.0, 37°C); Homo sapiens [Zang 2015]

KM:
- Michaelis-Menten kinetics; Oryctolagus cuniculus, Mesocricetus auratus [Endo 2013, Endo 2015]
- Michaelis-Menten kinetics of wild-type and mutant enzymes, overview; Oryctolagus cuniculus [Endo 2013]
- 0.0001 mM for 9,10-phenanthrenequinone (pH 7.4, 25°C); Oryctolagus cuniculus [Endo 2013]
- 0.0002 mM for 9,10-phenanthrenequinone (pH 7.4, 25°C); Oryctolagus cuniculus [Endo 2013]
- 0.0005 mM for 5alpha-androstane-3alpha,17beta-diol (pH 7.4, 25°C); Oryctolagus cuniculus [Endo 2013]
- 0.0005 mM for isatin (pH 7.4, 25°C); Oryctolagus cuniculus [Endo 2013]
- 0.0005 mM for lithocholic acid; Mesocricetus auratus [Ohmura 1990]
- 0.0006 mM for beta-ionol (pH 7.4, 25°C); Oryctolagus cuniculus [Endo 2013]
- 0.00067 mM for 5alpha-androstan-17beta-ol-3-one (pH 7.4, 25°C); Oryctolagus cuniculus [Endo 2013]
- 0.00067 mM for 5alpha-pregnan-3alpha-ol-20-one (pH 7.4, 25°C); Oryctolagus cuniculus [Endo 2013]
- 0.00067 mM for 5beta-androstan-17beta-ol-3-one (pH 7.4, 25°C); Oryctolagus cuniculus [Endo 2013]
- 0.0007 mM for geranylgeraniol (pH 7.4, 25°C); Oryctolagus cuniculus [Endo 2013]
- 0.00074 mM for farnesol (pH 7.4, 25°C); Oryctolagus cuniculus [Endo 2013]
- 0.0008 mM for 1-phenyl-1,2-propanedione (pH 7.4, 25°C); Oryctolagus cuniculus [Endo 2013]
- 0.0008 mM for isatin (pH 7.4, 25°C); Oryctolagus cuniculus [Endo 2013]
- 0.00083 mM for geranylgeraniol (pH 7.4, 25°C); Oryctolagus cuniculus [Endo 2013]
- 0.0011 mM for isatin (pH 7.4, 25°C); Oryctolagus cuniculus [Endo 2013]
- 0.0012 mM for geranylgeraniol (pH 7.4, 25°C, recombinant enzyme); Mesocricetus auratus [Endo 2015]
- 0.0015 mM for 5beta-Androstan-3alpha-ol-17-one (pH 7.4, 25°C); Oryctolagus cuniculus [Endo 2013]
- 0.0016 mM for androst-4-ene-3,17-dione; Alcaligenes sp. [Payne 1985]
- 0.0016 mM for testosterone (solubilized enzyme); Homo sapiens [Carre 1993]
- 0.00167 mM for testosterone (pH 7.4, 25°C); Oryctolagus cuniculus [Endo 2013]
- 0.0019 mM for (S)-camphorquinone (pH 7.4, 25°C); Oryctolagus cuniculus [Endo 2013]
- 0.0021 mM for 16-oxoestrone (pH 7.4, 25°C); Oryctolagus cuniculus [Endo 2013]
- 0.0021 mM for 17beta-estradiol (pH 7.4, 25°C); Oryctolagus cuniculus [Endo 2013]
- 0.0021 mM for 6-tert-butyl-2,3-epoxy-4-hydroxy-5-cyclohexen-1-one (pH 7.4, 25°C); Oryctolagus cuniculus [Endo 2013]
- 0.0022 mM for 5alpha-Androstan-3alpha-ol-17-one (pH 7.4, 25°C); Oryctolagus cuniculus [Endo 2013]
- 0.0022 mM for 5beta-androstane-3alpha,17beta-diol (pH 7.4, 25°C); Oryctolagus cuniculus [Endo 2013]
- 0.0022 mM for testosterone; Mesocricetus auratus [Ohmura 1990]
- 0.0022 mM for testosterone (membrane bound); Cavia porcellus [Blomquist 1977]
- 0.0023 mM for 5beta-Androstan-3alpha-ol-17-one (pH 7.4, 25°C); Oryctolagus cuniculus [Endo 2013]
- 0.0025 mM for farnesol (pH 7.4, 25°C); Oryctolagus cuniculus [Endo 2013]
- 0.0026 mM for NADH (pH 7.4, 25°C); Oryctolagus cuniculus [Endo 2013]
- 0.0029 mM for (S)-camphorquinone (pH 7.4, 25°C); Oryctolagus cuniculus [Endo 2013]
- 0.003 mM for 1-phenyl-1,2-propanedione (pH 7.4, 25°C); Oryctolagus cuniculus [Endo 2013]
- 0.003 mM for 16-oxoestrone (pH 7.4, 25°C); Oryctolagus cuniculus [Endo 2013]
- 0.003 mM for glycolithocholic acid; Mesocricetus auratus [Ohmura 1990]
- 0.0031 mM for 5alpha-androstan-3alpha,17beta-diol; Mesocricetus auratus [Ohmura 1990]
- 0.0035 mM for 5alpha-pregnan-3alpha-ol-20-one (pH 7.4, 25°C); Oryctolagus cuniculus [Endo 2013]
- 0.0036 mM for 5beta-Pregnan-3alpha-ol-20-one (pH 7.4, 25°C); Oryctolagus cuniculus [Endo 2013]
- 0.0036 mM for testosterone; Alcaligenes sp. [Payne 1985]
- 0.0037 mM for 5beta-Pregnan-3alpha-ol-20-one (pH 7.4, 25°C); Oryctolagus cuniculus [Endo 2013]
- 0.0038 mM for 5beta-pregnan-3,20-dione; Mesocricetus auratus [Ohmura 1990]
- 0.0038 mM for alpha-tetralone (pH 7.4, 25°C); Oryctolagus cuniculus [Endo 2013]
- 0.004 mM for (S)-1,2,3,4-tetrahydro-1-naphthol (pH 7.4, 25°C); Oryctolagus cuniculus [Endo 2013]
- 0.0042 mM for 6-tert-butyl-2,3-epoxy-4-hydroxy-5-cyclohexen-1-one (pH 7.4, 25°C); Oryctolagus cuniculus [Endo 2013]
- 0.0042 mM for geraniol (pH 7.4, 25°C); Oryctolagus cuniculus [Endo 2013]
- 0.0043 mM for NADH (pH 7.4, 25°C); Oryctolagus cuniculus [Endo 2013]
- 0.0046 mM for 5beta-Pregnan-3alpha-ol-20-one; Mesocricetus auratus [Ohmura 1990]
- 0.0048 mM for 5beta-Androstan-3alpha,17beta-diol; Mesocricetus auratus [Ohmura 1990]
- 0.0049 mM for 5beta-androstan-17beta-ol-3-one; Mesocricetus auratus [Ohmura 1990]
- 0.005 mM for 1-phenyl-1,2-propanedione (pH 7.4, 25°C); Oryctolagus cuniculus [Endo 2013]
- 0.0057 mM for 4-pregnen-3alpha-ol-20-one (pH 7.4, 25°C); Oryctolagus cuniculus [Endo 2013]
- 0.0062 mM for 5beta-pregnan-3alpha,17beta-diol-20-one; Mesocricetus auratus [Ohmura 1990]
- 0.0064 mM for 17beta-estradiol; Alcaligenes sp. [Payne 1985]
- 0.0066 mM for 5beta-androstan-3,17-dione; Mesocricetus auratus [Ohmura 1990]
- 0.0067 mM for (S)-camphorquinone (pH 7.4, 25°C); Oryctolagus cuniculus [Endo 2013]
- 0.0068 mM for NAD+ (reduction of androstendione, pH 7.0); Ilyonectria destructans [Itagaki 1988]
- 0.0073 mM for 4-pregnen-3alpha-ol-20-one (pH 7.4, 25°C); Oryctolagus cuniculus [Endo 2013]
- 0.0073 mM for testosterone (solubilized with Triton X-100); Cavia porcellus [Blomquist 1977]
- 0.0075 mM for glycochenodeoxycholic acid; Mesocricetus auratus [Ohmura 1990]
- 0.0076 mM for 5beta-androstan-17beta-ol-3-one (pH 7.4, 25°C); Oryctolagus cuniculus [Endo 2013]
- 0.0078 mM for 5alpha-androstan-17beta-ol-3-one (pH 7.4, 25°C); Oryctolagus cuniculus [Endo 2013]
- 0.0078 mM for 5alpha-androstane-3alpha,17beta-diol (pH 7.4, 25°C); Oryctolagus cuniculus [Endo 2013]
- 0.008 mM for testosterone; Cavia porcellus [Endahl 1960]
- 0.009 mM for beta-ionol (pH 7.4, 25°C); Oryctolagus cuniculus [Endo 2013]
- 0.009 mM for estrone (pH 7.0, 37°C); Homo sapiens [Byrns 2010]
- 0.009 mM for testosterone (cofactor S-NAD+); Alcaligenes sp. [Payne 1985]
- 0.0092 mM for 5alpha-Androstan-3alpha-ol-17-one (pH 7.4, 25°C); Oryctolagus cuniculus [Endo 2013]
- 0.0095 mM for testosterone (oxidation of testosterone, pH 10.0); Ilyonectria destructans [Itagaki 1988]
- 0.0096 mM for NAD+ (pH 7.4, 25°C); Oryctolagus cuniculus [Endo 2013]
- 0.0097 mM for beta-ionol (pH 7.4, 25°C, recombinant enzyme); Mesocricetus auratus [Endo 2015]
- 0.01 mM for 16-oxoestrone (pH 7.4, 25°C); Oryctolagus cuniculus [Endo 2013]
- 0.011 mM for farnesol (pH 7.4, 25°C, recombinant enzyme); Mesocricetus auratus [Endo 2015]
- 0.012 mM for geraniol (pH 7.4, 25°C); Oryctolagus cuniculus [Endo 2013]
- 0.012 mM for lithocholic acid (pH 7.4, 25°C); Oryctolagus cuniculus [Endo 2013]
- 0.012 mM for NAD+ (pH 7.4, 25°C); Oryctolagus cuniculus [Endo 2013]
- 0.013 mM for beta-3-hydroxyhexobarbital (pH 7.4, 25°C, recombinant enzyme); Mesocricetus auratus [Endo 2015]
- 0.013 mM for NAD+ (pH 7.4, 25°C, with substrate S-tetralol); Mesocricetus auratus [Endo 2015]
- 0.013 mM for NADH (pH 7.4, 25°C, with substrate S-camphorquinone); Mesocricetus auratus [Endo 2015]
- 0.013 mM for testosterone; Streptomyces exfoliatus [Markert 1975]
- 0.0139 mM for 17beta-estradiol (cofactor S-NAD+); Alcaligenes sp. [Payne 1985]
- 0.014 mM for (S)-1-indanol (pH 7.4, 25°C); Oryctolagus cuniculus [Endo 2013]
- 0.014 mM for testosterone (oxidation of testosterone, pH 7.4); Ilyonectria destructans [Itagaki 1988]
- 0.0174 mM for testosterone (enzyme avtivity in hepatic microsomes, one individual animal); Phascolarctos cinereus [Stupans 2000]
- 0.0181 mM for NAD+; Rattus norvegicus [Stupans 2000]
- 0.0181 mM for NAD+ (enzyme activity in hepatic microsomes); Phascolarctos cinereus [Stupans 2000]
- 0.0185 mM for NAD+ (enzyme avtivity in hepatic microsomes, one individual animal); Phascolarctos cinereus [Stupans 2000]
- 0.02 mM for 5beta-androstane-3alpha,17beta-diol (pH 7.4, 25°C); Oryctolagus cuniculus [Endo 2013]
- 0.02 mM for NAD+ (pH 7.4, 25°C); Oryctolagus cuniculus [Endo 2013]
- 0.02 mM for NADH; Mesocricetus auratus [Ohmura 1990]
- 0.021 mM for 17beta-estradiol; Streptomyces exfoliatus [Markert 1975]
- 0.022 mM for (S)-1,2,3,4-tetrahydro-1-naphthol (pH 7.4, 25°C); Oryctolagus cuniculus [Endo 2013]
- 0.024 mM for androstendione (reduction of androstendione, pH 7.0); Ilyonectria destructans [Itagaki 1988]
- 0.027 mM for benzene dihydrodiol (pH 7.4, 25°C); Oryctolagus cuniculus [Endo 2013]
- 0.027 mM for NAD+; Alcaligenes sp. [Payne 1985]
- 0.027 mM for Naphthalene dihydrodiol (pH 7.4, 25°C); Oryctolagus cuniculus [Endo 2013]
- 0.03 mM for 5beta-androstan-17beta-ol-3-one (pH 7.4, 25°C); Oryctolagus cuniculus [Endo 2013]
- 0.03 mM for alpha-3-hydroxyhexobarbital (pH 7.4, 25°C, recombinant enzyme); Mesocricetus auratus [Endo 2015]
- 0.033 mM for NADH (pH 7.4, 25°C); Oryctolagus cuniculus [Endo 2013]
- 0.033 mM for testosterone; Cavia porcellus [Villee 1960]
- 0.033 mM for testosterone (approximate value, data fitted by eye); Bos taurus [Sweat 1950]
- 0.035 mM for 2-Cyclohexen-1-ol (pH 7.4, 25°C); Oryctolagus cuniculus [Endo 2013]
- 0.037 mM for testosterone (pH 7.4, 25°C); Oryctolagus cuniculus [Endo 2013]
- 0.042 mM for (S)-1-indanol (pH 7.4, 25°C); Oryctolagus cuniculus [Endo 2013]
- 0.06 mM for alpha-tetralone (pH 7.4, 25°C); Oryctolagus cuniculus [Endo 2013]
- 0.061 mM for (S)-1,2,3,4-tetrahydro-1-naphthol (pH 7.4, 25°C, recombinant enzyme); Mesocricetus auratus [Endo 2015]
- 0.066 mM for 2-Cyclohexen-1-ol (pH 7.4, 25°C); Oryctolagus cuniculus [Endo 2013]
- 0.076 mM for geraniol (pH 7.4, 25°C, recombinant enzyme); Mesocricetus auratus [Endo 2015]
- 0.081 mM for 4-pregnen-3alpha-ol-20-one (pH 7.4, 25°C); Oryctolagus cuniculus [Endo 2013]
- 0.095 mM for (R)-1,2,3,4-tetrahydro-1-naphthol (pH 7.4, 25°C, recombinant enzyme); Mesocricetus auratus [Endo 2015]
- 0.1 mM for 17beta-estradiol (pH 7.4, 25°C); Oryctolagus cuniculus [Endo 2013]
- 0.1 mM for NAD+ (solubilized enzyme); Homo sapiens [Carre 1993]
- 0.1 mM for NAD+ (solubilized with Triton X-100); Cavia porcellus [Blomquist 1977]
- 0.101 mM for 6-tert-butyl-2,3-epoxy-4-hydroxy-5-cyclohexen-1-one (pH 7.4, 25°C); Oryctolagus cuniculus [Endo 2013]
- 0.11 mM for (S)-1-indanol (pH 7.4, 25°C); Oryctolagus cuniculus [Endo 2013]
- 0.12 mM for benzene dihydrodiol (pH 7.4, 25°C); Oryctolagus cuniculus [Endo 2013]
- 0.125 mM for NAD+; Streptomyces exfoliatus [Markert 1975]
- 0.13 mM for 5alpha-androstan-17beta-ol-3-one (pH 7.4, 25°C); Oryctolagus cuniculus [Endo 2013]
- 0.14 mM for lithocholic acid (pH 7.4, 25°C); Oryctolagus cuniculus [Endo 2013]
- 0.148 mM for 1-Acenaphthenol (pH 7.4, 25°C, recombinant enzyme); Mesocricetus auratus [Endo 2015]
- 0.15 mM for alpha-tetralone (pH 7.4, 25°C); Oryctolagus cuniculus [Endo 2013]
- 0.162 mM for nerol (pH 7.4, 25°C, recombinant enzyme); Mesocricetus auratus [Endo 2015]
- 0.164 mM for NAD+ (membrane bound); Cavia porcellus [Blomquist 1977]
- 0.17 mM for 5beta-Pregnan-3alpha-ol-20-one (pH 7.4, 25°C); Oryctolagus cuniculus [Endo 2013]
- 0.181 mM for (S)-1-indanol (pH 7.4, 25°C, recombinant enzyme); Mesocricetus auratus [Endo 2015]
- 0.19 mM for 2,3-Butanedione (pH 7.4, 25°C); Oryctolagus cuniculus [Endo 2013]
- 0.198 mM for NAD+ (oxidation of testosterone, pH 10.0); Ilyonectria destructans [Itagaki 1988]
- 0.21 mM for 2,3-Butanedione (pH 7.4, 25°C); Oryctolagus cuniculus [Endo 2013]
- 0.215 mM for NAD+ (oxidation of testosterone, pH 7.4); Ilyonectria destructans [Itagaki 1988]
- 0.25 mM for (S)-1,2,3,4-tetrahydro-1-naphthol (pH 7.4, 25°C); Oryctolagus cuniculus [Endo 2013]
- 0.25 mM for testosterone (pH 7.4, 25°C); Oryctolagus cuniculus [Endo 2013]
- 0.27 mM for NAD+; Mesocricetus auratus [Ohmura 1990]
- 0.29 mM for Pyridine-3-aldehyde (pH 7.4, 25°C); Oryctolagus cuniculus [Endo 2013]
- 0.3 mM for Pyridine-3-aldehyde (pH 7.4, 25°C); Oryctolagus cuniculus [Endo 2013]
- 0.371 mM for 2,3-Butanedione (pH 7.4, 25°C); Oryctolagus cuniculus [Endo 2013]
- 0.52 mM for morphine (pH 7.4, 25°C); Oryctolagus cuniculus [Endo 2013]
- 0.569 mM for 2-Cyclohexen-1-ol (pH 7.4, 25°C, recombinant enzyme); Mesocricetus auratus [Endo 2015]
- 0.57 mM for geraniol (pH 7.4, 25°C); Oryctolagus cuniculus [Endo 2013]
- 0.63 mM for cis-benzene dihydrodiol (pH 7.4, 25°C, recombinant enzyme); Mesocricetus auratus [Endo 2015]
- 0.67 mM for 2-Cyclohexen-1-ol (pH 7.4, 25°C); Oryctolagus cuniculus [Endo 2013]
- 1 mM for trans-benzene dihydrodiol (pH 7.4, 25°C, recombinant enzyme); Mesocricetus auratus [Endo 2015]
- 1.1 mM for Pyridine-3-aldehyde (pH 7.4, 25°C); Oryctolagus cuniculus [Endo 2013]
- 1.11 mM for benzene dihydrodiol (pH 7.4, 25°C); Oryctolagus cuniculus [Endo 2013]
- 1.38 mM for NADP+ (pH 7.4, 25°C, with substrate S-camphorquinone); Mesocricetus auratus [Endo 2015]

kcat:
- 0.00067 s-1 for lithocholic acid (pH 7.4, 25°C); Oryctolagus cuniculus [Endo 2013]
- 0.0008 s-1 for geranylgeraniol (pH 7.4, 25°C); Oryctolagus cuniculus [Endo 2013]
- 0.0011 s-1 for estrone (pH 7.0, 37°C); Homo sapiens [Byrns 2010]
- 0.0012 s-1 for 5alpha-pregnan-3alpha-ol-20-one (pH 7.4, 25°C); Oryctolagus cuniculus [Endo 2013]
- 0.0014 s-1 for 4-pregnen-3alpha-ol-20-one (pH 7.4, 25°C); Oryctolagus cuniculus [Endo 2013]
- 0.002 s-1 for 5beta-androstan-17beta-ol-3-one (pH 7.4, 25°C); Oryctolagus cuniculus [Endo 2013]
- 0.0023 s-1 for 5beta-Androstan-3alpha-ol-17-one (pH 7.4, 25°C); Oryctolagus cuniculus [Endo 2013]
- 0.0027 s-1 for 5alpha-androstane-3alpha,17beta-diol (pH 7.4, 25°C); Oryctolagus cuniculus [Endo 2013]
- 0.0032 s-1 for 4-pregnen-3alpha-ol-20-one (pH 7.4, 25°C); Oryctolagus cuniculus [Endo 2013]
- 0.0032 s-1 for 5beta-androstan-17beta-ol-3-one (pH 7.4, 25°C); Oryctolagus cuniculus [Endo 2013]
- 0.0033 s-1 for 5alpha-Androstan-3alpha-ol-17-one (pH 7.4, 25°C); Oryctolagus cuniculus [Endo 2013]
- 0.004 s-1 for 5beta-androstane-3alpha,17beta-diol (pH 7.4, 25°C); Oryctolagus cuniculus [Endo 2013]
- 0.004 s-1 for NAD+ (pH 7.4, 25°C); Oryctolagus cuniculus [Endo 2013]
- 0.0045 s-1 for farnesol (pH 7.4, 25°C, recombinant enzyme); Mesocricetus auratus [Endo 2015]
- 0.005 s-1 for 5beta-Pregnan-3alpha-ol-20-one (pH 7.4, 25°C); Oryctolagus cuniculus [Endo 2013]
- 0.0052 s-1 for 5alpha-androstan-17beta-ol-3-one (pH 7.4, 25°C); Oryctolagus cuniculus [Endo 2013]
- 0.0055 s-1 for farnesol (pH 7.4, 25°C); Oryctolagus cuniculus [Endo 2013]
- 0.0063 s-1 for 17beta-estradiol (pH 7.4, 25°C); Oryctolagus cuniculus [Endo 2013]
- 0.0072 s-1 for 5alpha-pregnan-3alpha-ol-20-one (pH 7.4, 25°C); Oryctolagus cuniculus [Endo 2013]
- 0.0074 s-1 for 5beta-Pregnan-3alpha-ol-20-one (pH 7.4, 25°C); Oryctolagus cuniculus [Endo 2013]
- 0.0075 s-1 for (R)-1,2,3,4-tetrahydro-1-naphthol (pH 7.4, 25°C, recombinant enzyme); Mesocricetus auratus [Endo 2015]
- 0.0075 s-1 for beta-ionol (pH 7.4, 25°C); Oryctolagus cuniculus [Endo 2013]
- 0.0079 s-1 for testosterone (pH 7.4, 25°C); Oryctolagus cuniculus [Endo 2013]
- 0.0082 s-1 for testosterone (pH 7.4, 25°C); Oryctolagus cuniculus [Endo 2013]
- 0.0103 s-1 for 5alpha-androstan-17beta-ol-3-one (pH 7.4, 25°C); Oryctolagus cuniculus [Endo 2013]
- 0.012 s-1 for 4-pregnen-3alpha-ol-20-one (pH 7.4, 25°C); Oryctolagus cuniculus [Endo 2013]
- 0.0122 s-1 for 5beta-androstane-3alpha,17beta-diol (pH 7.4, 25°C); Oryctolagus cuniculus [Endo 2013]
- 0.0127 s-1 for geranylgeraniol (pH 7.4, 25°C); Oryctolagus cuniculus [Endo 2013]
- 0.0143 s-1 for alpha-tetralone (pH 7.4, 25°C); Oryctolagus cuniculus [Endo 2013]
- 0.015 s-1 for geraniol (pH 7.4, 25°C); Oryctolagus cuniculus [Endo 2013]
- 0.015 s-1 for lithocholic acid (pH 7.4, 25°C); Oryctolagus cuniculus [Endo 2013]
- 0.0153 s-1 for geraniol (pH 7.4, 25°C, recombinant enzyme); Mesocricetus auratus [Endo 2015]
- 0.0167 s-1 for 5beta-androstan-17beta-ol-3-one (pH 7.4, 25°C); Oryctolagus cuniculus [Endo 2013]
- 0.018 s-1 for lithocholic acid (pH 7.4, 25°C); Oryctolagus cuniculus [Endo 2013]
- 0.019 s-1 for geraniol (pH 7.4, 25°C); Oryctolagus cuniculus [Endo 2013]
- 0.02 s-1 for glycochenodeoxycholic acid; Mesocricetus auratus [Ohmura 1990]
- 0.0217 s-1 for 17beta-estradiol (pH 7.4, 25°C); Oryctolagus cuniculus [Endo 2013]
- 0.023 s-1 for 5beta-Pregnan-3alpha-ol-20-one (pH 7.4, 25°C); Oryctolagus cuniculus [Endo 2013]
- 0.025 s-1 for NAD+ (pH 7.4, 25°C, with substrate S-tetralol); Mesocricetus auratus [Endo 2015]
- 0.025 s-1 for Pyridine-3-aldehyde (pH 7.4, 25°C); Oryctolagus cuniculus [Endo 2013]
- 0.027 s-1 for farnesol (pH 7.4, 25°C); Oryctolagus cuniculus [Endo 2013]
- 0.028 s-1 for 2-Cyclohexen-1-ol (pH 7.4, 25°C, recombinant enzyme); Mesocricetus auratus [Endo 2015]
- 0.028 s-1 for beta-ionol (pH 7.4, 25°C); Oryctolagus cuniculus [Endo 2013]
- 0.028 s-1 for geraniol (pH 7.4, 25°C); Oryctolagus cuniculus [Endo 2013]
- 0.032 s-1 for cis-benzene dihydrodiol (pH 7.4, 25°C, recombinant enzyme); Mesocricetus auratus [Endo 2015]
- 0.038 s-1 for geranylgeraniol (pH 7.4, 25°C, recombinant enzyme); Mesocricetus auratus [Endo 2015]
- 0.039 s-1 for (S)-1-indanol (pH 7.4, 25°C); Oryctolagus cuniculus [Endo 2013]
- 0.04 s-1 for alpha-3-hydroxyhexobarbital (pH 7.4, 25°C, recombinant enzyme); Mesocricetus auratus [Endo 2015]
- 0.042 s-1 for (S)-1,2,3,4-tetrahydro-1-naphthol (pH 7.4, 25°C); Oryctolagus cuniculus [Endo 2013]
- 0.045 s-1 for trans-benzene dihydrodiol (pH 7.4, 25°C, recombinant enzyme); Mesocricetus auratus [Endo 2015]
- 0.05 s-1 for lithocholic acid; Mesocricetus auratus [Ohmura 1990]
- 0.052 s-1 for 5beta-Androstan-3alpha-ol-17-one (pH 7.4, 25°C); Oryctolagus cuniculus [Endo 2013]
- 0.052 s-1 for 6-tert-butyl-2,3-epoxy-4-hydroxy-5-cyclohexen-1-one (pH 7.4, 25°C); Oryctolagus cuniculus [Endo 2013]
- 0.053 s-1 for beta-ionol (pH 7.4, 25°C, recombinant enzyme); Mesocricetus auratus [Endo 2015]
- 0.055 s-1 for 5alpha-androstane-3alpha,17beta-diol (pH 7.4, 25°C); Oryctolagus cuniculus [Endo 2013]
- 0.058 s-1 for 5alpha-Androstan-3alpha-ol-17-one (pH 7.4, 25°C); Oryctolagus cuniculus [Endo 2013]
- 0.06 s-1 for 2-Cyclohexen-1-ol (pH 7.4, 25°C); Oryctolagus cuniculus [Endo 2013]
- 0.065 s-1 for 5alpha-androstan-17beta-ol-3-one (pH 7.4, 25°C); Oryctolagus cuniculus [Endo 2013]
- 0.067 s-1 for Naphthalene dihydrodiol (pH 7.4, 25°C); Oryctolagus cuniculus [Endo 2013]
- 0.07 s-1 for alpha-tetralone (pH 7.4, 25°C); Oryctolagus cuniculus [Endo 2013]
- 0.072 s-1 for 2-Cyclohexen-1-ol (pH 7.4, 25°C); Oryctolagus cuniculus [Endo 2013]
- 0.085 s-1 for Pyridine-3-aldehyde (pH 7.4, 25°C); Oryctolagus cuniculus [Endo 2013]
- 0.088 s-1 for benzene dihydrodiol (pH 7.4, 25°C); Oryctolagus cuniculus [Endo 2013]
- 0.0917 s-1 for NADP+ (pH 7.4, 25°C, with substrate S-camphorquinone); Mesocricetus auratus [Endo 2015]
- 0.0967 s-1 for beta-3-hydroxyhexobarbital (pH 7.4, 25°C, recombinant enzyme); Mesocricetus auratus [Endo 2015]
- 0.098 s-1 for testosterone (pH 7.4, 25°C); Oryctolagus cuniculus [Endo 2013]
- 0.1 s-1 for (S)-1,2,3,4-tetrahydro-1-naphthol (pH 7.4, 25°C); Oryctolagus cuniculus [Endo 2013]
- 0.1 s-1 for (S)-1-indanol (pH 7.4, 25°C, recombinant enzyme); Mesocricetus auratus [Endo 2015]
- 0.1 s-1 for NAD+ (pH 7.4, 25°C); Oryctolagus cuniculus [Endo 2013]
- 0.105 s-1 for (S)-1,2,3,4-tetrahydro-1-naphthol (pH 7.4, 25°C, recombinant enzyme); Mesocricetus auratus [Endo 2015]
- 0.108 s-1 for 6-tert-butyl-2,3-epoxy-4-hydroxy-5-cyclohexen-1-one (pH 7.4, 25°C); Oryctolagus cuniculus [Endo 2013]
- 0.115 s-1 for nerol (pH 7.4, 25°C, recombinant enzyme); Mesocricetus auratus [Endo 2015]
- 0.118 s-1 for 2,3-Butanedione (pH 7.4, 25°C); Oryctolagus cuniculus [Endo 2013]
- 0.123 s-1 for NADH (pH 7.4, 25°C); Oryctolagus cuniculus [Endo 2013]
- 0.127 s-1 for benzene dihydrodiol (pH 7.4, 25°C); Oryctolagus cuniculus [Endo 2013]
- 0.13 s-1 for (S)-1-indanol (pH 7.4, 25°C); Oryctolagus cuniculus [Endo 2013]
- 0.152 s-1 for 9,10-phenanthrenequinone (pH 7.4, 25°C); Oryctolagus cuniculus [Endo 2013]
- 0.155 s-1 for 1-phenyl-1,2-propanedione (pH 7.4, 25°C); Oryctolagus cuniculus [Endo 2013]
- 0.157 s-1 for 16-oxoestrone (pH 7.4, 25°C); Oryctolagus cuniculus [Endo 2013]
- 0.158 s-1 for 5beta-pregnan-3,20-dione; Mesocricetus auratus [Ohmura 1990]
- 0.16 s-1 for 2-Cyclohexen-1-ol (pH 7.4, 25°C); Oryctolagus cuniculus [Endo 2013]
- 0.167 s-1 for 5beta-androstan-3,17-dione; Mesocricetus auratus [Ohmura 1990]
- 0.167 s-1 for NADH (pH 7.4, 25°C, with substrate S-camphorquinone); Mesocricetus auratus [Endo 2015]
- 0.183 s-1 for (S)-camphorquinone (pH 7.4, 25°C); Oryctolagus cuniculus [Endo 2013]
- 0.183 s-1 for isatin (pH 7.4, 25°C); Oryctolagus cuniculus [Endo 2013]
- 0.2 s-1 for 1-phenyl-1,2-propanedione (pH 7.4, 25°C); Oryctolagus cuniculus [Endo 2013]
- 0.2 s-1 for alpha-tetralone (pH 7.4, 25°C); Oryctolagus cuniculus [Endo 2013]
- 0.2 s-1 for Pyridine-3-aldehyde (pH 7.4, 25°C); Oryctolagus cuniculus [Endo 2013]
- 0.217 s-1 for isatin (pH 7.4, 25°C); Oryctolagus cuniculus [Endo 2013]
- 0.217 s-1 for NADH (pH 7.4, 25°C); Oryctolagus cuniculus [Endo 2013]
- 0.233 s-1 for 2,3-Butanedione (pH 7.4, 25°C); Oryctolagus cuniculus [Endo 2013]
- 0.233 s-1 for 5beta-Pregnan-3alpha-ol-20-one; Mesocricetus auratus [Ohmura 1990]
- 0.233 s-1 for 9,10-phenanthrenequinone (pH 7.4, 25°C); Oryctolagus cuniculus [Endo 2013]
- 0.25 s-1 for glycolithocholic acid; Mesocricetus auratus [Ohmura 1990]
- 0.267 s-1 for 16-oxoestrone (pH 7.4, 25°C); Oryctolagus cuniculus [Endo 2013]
- 0.267 s-1 for 5alpha-Pregnan-3alpha,21-diol-20-one; Mesocricetus auratus [Ohmura 1990]
- 0.283 s-1 for 1-Acenaphthenol (pH 7.4, 25°C, recombinant enzyme); Mesocricetus auratus [Endo 2015]
- 0.283 s-1 for NAD+ (pH 7.4, 25°C); Oryctolagus cuniculus [Endo 2013]
- 0.29 s-1 for benzene dihydrodiol (pH 7.4, 25°C); Oryctolagus cuniculus [Endo 2013]
- 0.367 s-1 for (S)-1,2,3,4-tetrahydro-1-naphthol (pH 7.4, 25°C); Oryctolagus cuniculus [Endo 2013]
- 0.367 s-1 for 5beta-androstan-17beta-ol-3-one; Mesocricetus auratus [Ohmura 1990]
- 0.367 s-1 for 5beta-Pregnan-3alpha,21-diol-20-one; Mesocricetus auratus [Ohmura 1990]
- 0.4 s-1 for (S)-1-indanol (pH 7.4, 25°C); Oryctolagus cuniculus [Endo 2013]
- 0.417 s-1 for testosterone; Mesocricetus auratus [Ohmura 1990]
- 0.45 s-1 for 1-phenyl-1,2-propanedione (pH 7.4, 25°C); Oryctolagus cuniculus [Endo 2013]
- 0.45 s-1 for 5alpha-androstan-3alpha,17beta-diol; Mesocricetus auratus [Ohmura 1990]
- 0.49 s-1 for morphine (pH 7.4, 25°C); Oryctolagus cuniculus [Endo 2013]
- 0.55 s-1 for 2,3-Butanedione (pH 7.4, 25°C); Oryctolagus cuniculus [Endo 2013]
- 0.617 s-1 for 9,10-phenanthrenequinone (pH 7.4, 25°C); Oryctolagus cuniculus [Endo 2013]
- 0.65 s-1 for isatin (pH 7.4, 25°C); Oryctolagus cuniculus [Endo 2013]
- 0.683 s-1 for NADH (pH 7.4, 25°C); Oryctolagus cuniculus [Endo 2013]
- 0.85 s-1 for 5beta-Androstan-3alpha,17beta-diol; Mesocricetus auratus [Ohmura 1990]
- 0.867 s-1 for 16-oxoestrone (pH 7.4, 25°C); Oryctolagus cuniculus [Endo 2013]
- 0.98 s-1 for (S)-camphorquinone (pH 7.4, 25°C); Oryctolagus cuniculus [Endo 2013]

kcat/KM:
- 0.05 mM-1 s-1 for 2-Cyclohexen-1-ol (pH 7.4, 25°C, recombinant enzyme); Mesocricetus auratus [Endo 2015]
- 0.05 mM-1 s-1 for cis-benzene dihydrodiol (pH 7.4, 25°C, recombinant enzyme); Mesocricetus auratus [Endo 2015]
- 0.05 mM-1 s-1 for trans-benzene dihydrodiol (pH 7.4, 25°C, recombinant enzyme); Mesocricetus auratus [Endo 2015]
- 0.067 mM-1 s-1 for NADP+ (pH 7.4, 25°C, with substrate S-camphorquinone); Mesocricetus auratus [Endo 2015]
- 0.067 mM-1 s-1 for nerol (pH 7.4, 25°C, recombinant enzyme); Mesocricetus auratus [Endo 2015]
- 0.083 mM-1 s-1 for (R)-1,2,3,4-tetrahydro-1-naphthol (pH 7.4, 25°C, recombinant enzyme); Mesocricetus auratus [Endo 2015]
- 0.127 mM-1 s-1 for estrone (pH 7.0, 37°C); Homo sapiens [Byrns 2010]
- 0.2 mM-1 s-1 for geraniol (pH 7.4, 25°C, recombinant enzyme); Mesocricetus auratus [Endo 2015]
- 0.42 mM-1 s-1 for farnesol (pH 7.4, 25°C, recombinant enzyme); Mesocricetus auratus [Endo 2015]
- 0.55 mM-1 s-1 for (S)-1-indanol (pH 7.4, 25°C, recombinant enzyme); Mesocricetus auratus [Endo 2015]
- 1.67 mM-1 s-1 for (S)-1,2,3,4-tetrahydro-1-naphthol (pH 7.4, 25°C, recombinant enzyme); Mesocricetus auratus [Endo 2015]
- 1.83 mM-1 s-1 for 1-Acenaphthenol (pH 7.4, 25°C, recombinant enzyme); Mesocricetus auratus [Endo 2015]
- 12.67 mM-1 s-1 for NADH (pH 7.4, 25°C, with substrate S-camphorquinone); Mesocricetus auratus [Endo 2015]
- 2 mM-1 s-1 for NAD+ (pH 7.4, 25°C, with substrate S-tetralol); Mesocricetus auratus [Endo 2015]
- 2.17 mM-1 s-1 for alpha-3-hydroxyhexobarbital (pH 7.4, 25°C, recombinant enzyme); Mesocricetus auratus [Endo 2015]
- 33.3 mM-1 s-1 for geranylgeraniol (pH 7.4, 25°C, recombinant enzyme); Mesocricetus auratus [Endo 2015]
- 5.3 mM-1 s-1 for beta-ionol (pH 7.4, 25°C, recombinant enzyme); Mesocricetus auratus [Endo 2015]
- 7.5 mM-1 s-1 for beta-3-hydroxyhexobarbital (pH 7.4, 25°C, recombinant enzyme); Mesocricetus auratus [Endo 2015]

References:
[Ohmura 1990] Ohmura, M.; Hara, A.; Nakagawa, M.; Sawada, H. Demonstration of 3alpha(17beta)-hydroxysteroid dehydrogenase distinct from 3alpha-hydroxysteroid dehydrogenase in hamster liver (1990), Biochem. J., 266, 583-589.
[Stupans 2000] Stupans, I.; Kong, S.; Kirlich, S.; McKinnon, R.A.; Murray, M. Testosterone dehydrogenase activity in koala liver: characterization of cofactor and steroid substrate differences (2000), Comp. Biochem. Physiol. B, 125, 245-250.
[Carre 1993] Carre, J.L.; Quemener, E.; Amet, Y.; Simon, B.; Berthou, F.; Mangin, P.; Floch, H.H.; Abalain, J.H. Characterization and solubization of testosterone 17beta-hydroxysteroid dehydrogenase in human hyperplastic prostate (1993), J. Steroid Biochem. Mol. Biol., 46, 265-267.
[Itagaki 1988] Itagaki, E.; Iwaya, T. Purification and characterization of 17beta-hydroxysteroid dehydrogenase from Cylindrocarpon radicicola (1988), J. Biochem., 103, 1039-1044.
[Payne 1985] Payne, D.W.; Talalay, P. Isolation of novel microbiol 3alpha-, 3beta, and 17beta-hydroxysteroid dehydrogenases (1985), J. Biol. Chem., 260, 13648-13655.
[Blomquist 1977] Blomquist, C.H.; Kotts, C.E.; Hakanson, E.Y. Microsomal 17beta-hydroxysteroid dehydrogenase of guinea pig liver: detergent solubilization and a comparison of kinetic and stability properties of bound and solubilized forms (1977), J. Steroid Biochem., 8, 193-198.
[Markert 1975] Markert, C.; Träger, L. Enzyminduktion bei Streptomyces hydrogenans, V. Charakterisierung der Testosteron-17beta-Dehydrogenase und ihre Induktion durch Steroide (1975), Hoppe-Seyler's Z. Physiol. Chem., 356, 1843-1852.
[Endahl 1960] Endahl, G.L.; Kochakian, C.D.; Hamm, D. Separation of a triphosphopyridine nucleotide-specific from a diphosphopyridine nucleotide-specific 17beta-hydroxy-(testosterone)dehydrogenase of guinea pig liver (1960), J. Biol. Chem., 235, 2793-2796.
[Villee 1960] Villee, C.A.; Spencer, J.M. Some properties of the pyridine nucleotide-specific 17beta-hydroxy steroid dehydrogenases of guinea pig liver (1960), J. Biol. Chem., 235, 3615-3619.
[Sweat 1950] Sweat, M.L.; Samuels, L.T.; Lumry, R. Preparation and characterization of the enzyme which converts testosterone to androstendione (1950), J. Biol. Chem., 185, 75-84.
[Byrns 2010] Byrns, M.C.; Duan, L.; Lee, S.H.; Blair, I.A.; Penning, T.M. Aldo-keto reductase 1C3 expression in MCF-7 cells reveals roles in steroid hormone and prostaglandin metabolism that may explain its over-expression in breast cancer (2010), J. Steroid Biochem. Mol. Biol., 118, 177-187.
[Chen 2012] Chen, M.; Adeniji, A.O.; Twenter, B.M.; Winkler, J.D.; Christianson, D.W.; Penning, T.M. Crystal structures of AKR1C3 containing an N-(aryl)amino-benzoate inhibitor and a bifunctional AKR1C3 inhibitor and androgen receptor antagonist. Therapeutic leads for castrate resistant prostate cancer (2012), Bioorg. Med. Chem. Lett., 22, 3492-3497.
[Liedtke 2013] Liedtke, A.J.; Adeniji, A.O.; Chen, M.; Byrns, M.C.; Jin, Y.; Christianson, D.W.; Marnett, L.J.; Penning, T.M. Development of potent and selective indomethacin analogues for the inhibition of AKR1C3 (Type 5 17beta-hydroxysteroid dehydrogenase/prostaglandin F synthase) in castrate-resistant prostate cancer (2013), J. Med. Chem., 56, 2429-2446.
[Endo 2013] Endo, S.; Matsunaga, T.; Fujimoto, A.; Kumada, S.; Arai, Y.; Miura, Y.; Mikamo, H.; El-Kabbani, O.; Yamano, S.; Iinuma, M.; Hara, A. Characterization of rabbit morphine 6-dehydrogenase and two NAD+-dependent 3alpha(17beta)-hydroxysteroid dehydrogenases (2013), Arch. Biochem. Biophys., 529, 131-139.
[Zang 2015] Zang, T.; Verma, K.; Chen, M.; Jin, Y.; Trippier, P.C.; Penning, T.M. Screening baccharin analogs as selective inhibitors against type 5 17beta-hydroxysteroid dehydrogenase (AKR1C3) (2015), Chem. Biol. Interact., 234, 339-348.
[Endo 2015] Endo, S.; Noda, M.; Ikari, A.; Tatematsu, K.; El-Kabbani, O.; Hara, A.; Kitade, Y.; Matsunaga, T. Characterization of hamster NAD+-dependent 3(17)beta-hydroxysteroid dehydrogenase belonging to the aldo-keto reductase 1C subfamily (2015), J. Biochem., 158, 425-434.